Gene set: CDPKS
Species: Arabidopsis thaliana
Database: PlantGSEA
Description: CDPKs
Collection: other

Genes (33):
CPK18 CPK1 CPK7 CPK33 CPK22 CPK16 CPK15 CPK14 CPK5 CPK28 CPK24 CPK19 CPK4 CDPK9 CPK32 CPK21 CPK23 CPK34 CPK13 CDPK6 CPK26 CPK17 CDPK1 CPK30 CPK29
CPK27 CPK20 CDPK19 CDPK2 CPK2 CPK9 CPK25 CPK6
